Phenylephrine
Danio rerio, Comparative Toxicogenomics Database, MeSH D010656

Phenylephrine results in decreased expression of mRNA:
- vtg1 (PMID 19371759)

Interactions in context:
- Phenylephrine inhibits the reaction [Trinitrobenzenesulfonic Acid results in decreased expression of OCLN protein] (PMID 36716863)

Effects on cell and tissue processes:
- Phenylephrine promotes the reaction [Trinitrobenzenesulfonic Acid results in decreased endocytosis], in Embryo, Nonmammalian, Intestines (PMID 36716863)
